Reaction: 2-Deoxy-5-keto-D-gluconic acid 6-phosphate <-> Glycerone phosphate + 3-Oxopropanoate (SABIO-RK)
Pathways: Inositol phosphate metabolism; Metabolic pathways; Microbial metabolism in diverse environments
KEGG Reaction: R05378